2-amino-5,5-dihydroxy-4-methyl-pentanoic acid (cpd34536) in ModelSEED biochemistry

formula C6H13NO4, charge 0, mass 163.173; SMILES C[C@H](C[C@H]([NH3+])C(=O)[O-])C(O)O; InChIKey XUCOLQITPSNBGF-DMTCNVIQSA-N

Synonyms: 5,5-dihydroxy-leucine; 5,5-dihydroxyleucine

MetaCyc CPD-17724

Formed in:
- O2 + 2-Oxoglutarate + 5-hydroxy-leucine => CO2 + Succinate + 2-amino-5,5-dihydroxy-4-methyl-pentanoic acid (rxn43679)
Consumed in:
- 2-amino-5,5-dihydroxy-4-methyl-pentanoic acid => 2 H2O + H+ + 3-methyl-delta1-pyrroline-5-carboxylic acid (rxn40886)